Wfikkn2 (MGI:MGI:2669209)
Organism: Mus musculus
Type: Gene Ontology causal activity model

Annotated activities:
- Wfikkn2 acts causally upstream of or within negative regulation of DNA binding [direct assay: PMID 24019467]
- Wfikkn2 acts causally upstream of or within skeletal system development [genetic interaction: PMID 24019467]
- Wfikkn2 acts causally upstream of or within roof of mouth development [genetic interaction: PMID 24019467]
- Wfikkn2 acts causally upstream of or within transforming growth factor beta receptor signaling pathway [direct assay: PMID 12595574]
- Wfikkn2 acts causally upstream of or within muscle cell development [mutant phenotype: PMID 24019467]
- Wfikkn2 acts causally upstream of or within negative regulation of protein binding [direct assay: PMID 24019467]
- Wfikkn2 has protein binding; input Mstn [physical interaction: PMID 12595574]
- Wfikkn2 has protein binding [physical interaction: PMID 24019467]
Other statements:
- Wfikkn2 (located in extracellular region) [direct assay: PMID 24019467]